Organism: Mycobacterium bovis (strain ATCC BAA-935 / AF2122/97)

Member: tRNA (guanine-N(7)-)-methyltransferase, gene trmB (BQ2027_MB0214C), UniProt P67499, EC 2.1.1.33
  guanosine(46) in tRNA + S-adenosyl-L-methionine = N(7)-methylguanosine(46) in tRNA + S-adenosyl-L-homocysteine [RHEA:42708]
  Function: Catalyzes the formation of N(7)-methylguanine at position 46 (m7G46) in tRNA.
  Evidence for the pathway: by sequence model

Pathway: N(7)-methylguanine-tRNA biosynthesis (trna modification) in Mycobacterium bovis (strain ATCC BAA-935 / AF2122/97).
